Organism: Escherichia coli K-12 MG1655
Source: RegulonDB 14.5 (part 1 of 2)

Promoters:
- yfeKp (first gene yfeK, DUF5329 domain-containing protein YfeK); -35 box AAACTT; -10 box TCAAA; strong evidence; PMID 14529615, 16336047
- bepAp1 (first gene bepA, β-barrel assembly-enhancing protease); -35 box GAACGA; -10 box TCAAA; strong evidence; PMID 14529615, 16336047, 31992590
- bamBp (first gene bamB, outer membrane protein assembly factor BamB); -35 box GAACTT; -10 box ACAAA; strong evidence; PMID 14529615, 16336047
- bamDp2 (first gene bamD, outer membrane protein assembly factor BamD); -35 box GAACAT; -10 box TCTAA; strong evidence; PMID 14529615, 16336047, 31992590
- dsbCp2 (first gene dsbC, protein disulfide isomerase DsbC); -35 box GAACGC; -10 box AATGA; strong evidence; PMID 14529615, 16336047, 31992590
- ygiMp2 (first gene ygiM, putative signal transduction protein (SH3 domain)); -35 box GAACTT; -10 box TCAGT; strong evidence; PMID 14529615, 16336047
- dolPp2 (first gene dolP, division and outer membrane stress-associated lipid-binding lipoprotein); -35 box GCACTA; -10 box TCTTA; strong evidence; PMID 14529615, 16336047
- greAp2 (first gene greA, transcription elongation factor GreA); -35 box GAACTT; -10 box TCAAA; strong evidence; PMID 14529615, 16336047, 20008510
- lptBp (first gene lptB, lipopolysaccharide transport system ATP binding protein LptB); -35 box AAAGGT; -10 box TCAAA; strong evidence; PMID 14529615, 16336047
- malQp (first gene malQ, 4-α-glucanotransferase); -35 box GAACAA; -10 box GCCAA; strong evidence; PMID 14529615, 16336047
- yhjJp (first gene bipP, proteolysis regulator BipP); -35 box GACATT; -10 box TCTAA; strong evidence; PMID 14529615, 16336047, 31992590
- yieEp (first gene yieE, putative phosphopantetheinyl transferase); -35 box GAACTT; -10 box CATCA; strong evidence; PMID 14529615, 16336047
- plsBp1 (first gene plsB, glycerol-3-phosphate 1-O-acyltransferase); -35 box AACCTT; -10 box TATCA; strong evidence; PMID 14529615, 16336047, 21463370, 31992590
- essDp (first gene essD, DLP12 prophage; putative phage lysis protein); -35 box TGAACTA; -10 box GTCACT; strong evidence; PMID 14529615, 16336047, 25998262
- rutRp1 (first gene rutR, DNA-binding transcriptional regulator RutR); -35 box AAAATA; -10 box ACTAA; strong evidence; PMID 14529615, 16336047
- narWp (first gene narW, NarW, putative private chaperone for NarZ nitrate reductase subunit); -35 box AAACCA; -10 box TCCGA; strong evidence; PMID 14529615, 16336047
- ydhIp (first gene ydhI, DUF1656 domain-containing protein YdhI); -35 box GCACTT; -10 box TCTAA; strong evidence; PMID 14529615, 16336047, 31992590
- lhrp (first gene lhr, ATP-dependent helicase/uracil glycosylase Lhr); -35 box GCAATT; -10 box TCAGA; strong evidence; PMID 14529615, 16336047
- rnlBp1 (first gene rnlB, CP4-57 prophage; antitoxin RnlB); -35 box GAACTA; -10 box TCTTA; strong evidence; PMID 14529615, 16336047, 31992590
- gspAp4 (first gene gspA, type II secretion system protein GspA); -35 box GACCCT; -10 box TCAAT; strong evidence; PMID 14529615, 16336047
- yicJp (first gene yicJ, putative xyloside transporter YicJ); -35 box GAACAA; -10 box TCTGA; strong evidence; PMID 14529615, 16336047
- ahpFp (first gene ahpF, alkyl hydroperoxide reductase, AhpF component); -35 box AAACCT; -10 box TCAAA; strong evidence; PMID 14529615, 16336047
- ftnBp1 (first gene ftnB, putative ferritin-like protein); -35 box AAACTT; -10 box TCTTA; strong evidence; PMID 14529615, 16336047
- hokEp (first gene hokE, small toxic polypeptide HokE); -35 box AAGCTT; -10 box TCTGA; weak evidence; PMID 14529615, 18158297
- ydiVp (first gene rflP, anti-FlhDC factor RflP); -35 box GAACAA; -10 box TGTAA; weak evidence; PMID 14529615, 18158297
- ibaGp2 (first gene ibaG, acid stress protein IbaG); -35 box AACCTG; -10 box TCTGA; weak evidence; PMID 14529615, 18158297
- lpxPp (first gene lpxP, palmitoleoyl acyltransferase); -35 box GAACCA; -10 box GCCCA; strong evidence; PMID 12900013, 14529615, 16336047
- ybaBp (first gene ybaB, putative nucleoid-associated protein YbaB); -35 box CAACTT; -10 box TCGAA; strong evidence; PMID 12900013, 14529615, 16336047
- bhsAp (first gene bhsA, DUF1471 domain-containing multiple stress resistance outer membrane protein BhsA); weak evidence; PMID 21460078
- bamEp (first gene bamE, outer membrane protein assembly factor BamE); -35 box AAACTT; -10 box TCAGA; strong evidence; PMID 12900013, 14529615, 16336047, 31992590
- psdp (first gene psd, phosphatidylserine decarboxylase proenzyme); -35 box GAACAA; -10 box TCGAA; strong evidence; PMID 12900013, 14529615, 16336047, 31992590
- bacAp (first gene bacA, undecaprenyl pyrophosphate phosphatase); -35 box AAACCA; -10 box TCATA; strong evidence; PMID 12900013, 14529615, 16336047
- sbmAp (first gene sbmA, peptide antibiotic/peptide nucleic acid transporter); -35 box GAACTA; -10 box TCACA; strong evidence; PMID 12900013, 14529615, 16336047, 31992590
- yeaYp (first gene yeaY, Slp family lipoprotein YeaY); -35 box AAACTT; -10 box TCTTA; strong evidence; PMID 12900013, 14529615, 16336047
- yiiSp (first gene yiiS, DUF406 domain-containing protein YiiS); -35 box GAACTC; -10 box TCAAA; strong evidence; PMID 12900013, 14529615, 16336047
- yfeYp (first gene yfeY, DUF1131 domain-containing lipoprotein YfeY); -35 box GCACTT; -10 box TCCAA; strong evidence; PMID 12900013, 14529615, 16336047
- dsbCp (first gene dsbC, protein disulfide isomerase DsbC); -35 box CAGCAT; -10 box TCTGA; strong evidence; PMID 11274153, 14529615
- hlpAp (first gene skp, periplasmic chaperone Skp); -35 box GATCGC; -10 box CTGCA; strong evidence; PMID 11274153, 14529615
- bamCp (first gene bamC, outer membrane protein assembly factor BamC); -35 box GCCATT; -10 box TCGAA; strong evidence; PMID 11274153, 14529615
- rfaDp4 (first gene rfaD, ADP-L-glycero-D-mannoheptose 6-epimerase); -35 box GACATT; -10 box TCTGA; strong evidence; PMID 11274153, 14529615
- lpxDp (first gene lpxD, UDP-3-O-(3-hydroxymyristoyl)glucosamine N-acyltransferase); -35 box AAAAGA; -10 box ACTGA; strong evidence; PMID 11274153, 14529615, 31992590
- yggNp1 (first gene yggN, DUF2884 domain-containing protein YggN); -35 box GAACTT; -10 box ACTAA; strong evidence; PMID 11274153, 14529615, 16159766, 16336047
- yggNp2 (first gene yggN, DUF2884 domain-containing protein YggN); -35 box AAACTG; -10 box TATCA; strong evidence; PMID 11274153, 14529615
- yaaAp3; -35 box TAAACTC; -10 box GATCCAT; weak evidence; PMID 14529615
- ygiMp1 (first gene ygiM, putative signal transduction protein (SH3 domain)); -35 box CAATTT; -10 box AAGCA; strong evidence; PMID 11274153, 14529615, 31992590
- apaHp4; -35 box GGCACCA; -10 box GATCGAT; weak evidence; PMID 14529615
- rluAp1; -35 box TGAACCC; -10 box GAACTGA; weak evidence; PMID 14529615
- leuDp4; -35 box TGAACAA; -10 box GGGCGAA; weak evidence; PMID 14529615
- ampDp5; -35 box TAAAACT; -10 box AATCATA; weak evidence; PMID 14529615
- yacHp3; -35 box TAAACTA; -10 box ATTCACA; weak evidence; PMID 14529615
- yadEp3; -35 box CGAACTG; -10 box AGTCTTT; weak evidence; PMID 14529615
- dolPp1 (first gene dolP, division and outer membrane stress-associated lipid-binding lipoprotein); -35 box GCTCGC; -10 box GCTGA; strong evidence; PMID 11274153, 14529615
- panCp2; -35 box TGCACGA; -10 box GGTCACA; weak evidence; PMID 14529615
- yadNp1; -35 box TGAACAA; -10 box TAACAAA; weak evidence; PMID 14529615
- gluQp1; -35 box TGAAATT; -10 box TGGCTAA; weak evidence; PMID 14529615
- yidQp (first gene yidQ, DUF1375 domain-containing putative lipoprotein YidQ); -35 box CTACGA; -10 box AATGA; strong evidence; PMID 11274153, 14529615
- yadSp7; -35 box CAAACAA; -10 box GCTCAAA; weak evidence; PMID 14529615
- frrp6; -35 box CACACTT; -10 box GGTCTGA; weak evidence; PMID 14529615
- dxrp1; -35 box TGAACGA; -10 box GATCCTT; weak evidence; PMID 14529615
- dxrp5; -35 box GAAAATT; -10 box AGACAAA; weak evidence; PMID 14529615
- yaeQp3; -35 box GGAACGT; -10 box TGGCGAT; weak evidence; PMID 14529615
- yaeFp1; -35 box CGACCGT; -10 box TATCGAA; weak evidence; PMID 14529615
- lpcAp1; -35 box CGCACTT; -10 box GGTCATA; weak evidence; PMID 14529615
- ykfIp7; -35 box CGCACTT; -10 box AATCGAT; weak evidence; PMID 14529615
- mmuPp1; -35 box GAACCCT; -10 box TGACAAA; weak evidence; PMID 14529615
- mmuPp2; -35 box CAAACCT; -10 box TGTCCAT; weak evidence; PMID 14529615
- ykgJp2; -35 box GGAAATC; -10 box TATCGAA; weak evidence; PMID 14529615
- ecpRp (first gene matA, DNA-binding transcriptional dual regulator MatA); -35 box TAACCTT; -10 box TATCTTA; weak evidence; PMID 14529615
- matAp5; -35 box GGAAAAA; -10 box AATCGAA; weak evidence; PMID 14529615
- ykgLp1; -35 box TGAAGTT; -10 box TGTCACA; weak evidence; PMID 14529615
- ykgBp3; -35 box GAAAATA; -10 box AGTCACA; weak evidence; PMID 14529615
- rclAp (first gene rclA, cupric reductase RclA); -35 box TCAACAA; -10 box TATCAGA; weak evidence; PMID 14529615
- ytfJp (first gene ytfJ, PF09695 family protein YtfJ); -35 box GATTAA; -10 box TCGGA; strong evidence; PMID 11274153, 14529615
- bamAp1 (first gene bamA, outer membrane protein assembly factor BamA); -35 box GGGCGG; -10 box TTCAA; strong evidence; PMID 11274153, 14529615, 31992590
- yahMp5; -35 box GAAAATA; -10 box TATCAAA; weak evidence; PMID 14529615
- yaiOp6; -35 box GGAACTT; -10 box TATCCGT; weak evidence; PMID 14529615
- yaiPp5; -35 box TGCACAA; -10 box GGTCAAT; weak evidence; PMID 14529615
- yqjAp2 (first gene yqjA, DedA family protein YqjA); -35 box TATGTT; -10 box TCTCA; strong evidence; PMID 11274153, 14529615
- yaiSp13; -35 box GAAACAT; -10 box GGTCTGA; weak evidence; PMID 14529615
- insFp4; -35 box TGCACGT; -10 box TGGCAGA; weak evidence; PMID 14529615
- yaiIp7; -35 box TGAAATT; -10 box TGGCAGA; weak evidence; PMID 14529615
- sbcCp2; -35 box CGAACTC; -10 box GTTCAAT; weak evidence; PMID 14529615
- yajIp6; -35 box GAACCCT; -10 box AGTCAAT; weak evidence; PMID 14529615
- ampGp5; -35 box TGACCGA; -10 box TGTCTCA; weak evidence; PMID 14529615
- fadMp1 (first gene fadM, long-chain acyl-CoA thioesterase FadM); -35 box GGCAATT; -10 box GGTCATA; weak evidence; PMID 14529615
- ybaNp1; -35 box CGCACGA; -10 box TGTCGAA; weak evidence; PMID 14529615
- ybaPp6; -35 box GCAACTC; -10 box TTTCAAA; weak evidence; PMID 14529615
- ylbAp2; -35 box GGCACTC; -10 box TGGCAGA; weak evidence; PMID 14529615
- fimZp3; -35 box TGAACAA; -10 box TTTCTGA; weak evidence; PMID 14529615
- intDp6; -35 box TGAAATT; -10 box GAGCAAT; weak evidence; PMID 14529615
- ybcWp4; -35 box GGAAATA; -10 box AGGCCAA; weak evidence; PMID 14529615
- ybcHp4; -35 box CGCACTA; -10 box AGTCAGT; weak evidence; PMID 14529615
- ybdFp5; -35 box TGACCAT; -10 box GATCTTA; weak evidence; PMID 14529615
- ybdKp3; -35 box TGAACCC; -10 box ACTCAAT; weak evidence; PMID 14529615
- ybdDp2; -35 box GGAAAAT; -10 box AGGCAAA; weak evidence; PMID 14529615
- ybdHp6; -35 box GGCACTA; -10 box TGGCAAT; weak evidence; PMID 14529615
- ybdMp2; -35 box TAAAATC; -10 box TATCAGA; weak evidence; PMID 14529615
- citTp4; -35 box TGACCTA; -10 box TAGCACA; weak evidence; PMID 14529615
- crcBp4; -35 box GCAACCA; -10 box TGTCAGA; weak evidence; PMID 14529615
- lipBp2; -35 box GAAACAC; -10 box GGGCAAA; weak evidence; PMID 14529615
- dacAp2; -35 box GGCACTT; -10 box TGTCGTA; weak evidence; PMID 14529615
- cobCp7; -35 box GGAACCG; -10 box TAACCAA; weak evidence; PMID 14529615
- ybeQp1; -35 box CAAACAA; -10 box TGTCCAT; weak evidence; PMID 14529615
- ybeRp7; -35 box GCAACTT; -10 box TATCATT; weak evidence; PMID 14529615
- rihAp3; -35 box TGATCTT; -10 box TGTCGAA; weak evidence; PMID 14529615
- insHp3; -35 box GGCACAT; -10 box AGGCAAA; weak evidence; PMID 14529615
- lntp4; -35 box GAAACTA; -10 box GTTCAAA; weak evidence; PMID 14529615
- ybfFp1; -35 box TAAACCT; -10 box TGGCACA; weak evidence; PMID 14529615
- potEp1; -35 box TGCACCG; -10 box TATCGAA; weak evidence; PMID 14529615
- ybfAp7; -35 box TAAACCA; -10 box GGTCGGA; weak evidence; PMID 14529615
- ybgOp4; -35 box TGAAAAA; -10 box TATCTGA; weak evidence; PMID 14529615
- ybgDp9; -35 box TAACCCT; -10 box TATCTAT; weak evidence; PMID 14529615
- ybgSp1; -35 box TGCAAAT; -10 box TATCCGA; weak evidence; PMID 14529615
- ybgSp2; -35 box CGAAAAA; -10 box TTTCTAA; weak evidence; PMID 14529615
- bamDp1 (first gene bamD, outer membrane protein assembly factor BamD); -35 box GGTTTT; -10 box GCTGT; strong evidence; PMID 11274153, 14529615
- ybhHp8; -35 box CGAACTG; -10 box TGACAAA; weak evidence; PMID 14529615
- rsePp (first gene rseP, intramembrane zinc metalloprotease RseP); -35 box CCAGGA; -10 box TCGTA; strong evidence; PMID 11274153, 14529615
- rlmFp1; -35 box TGAACGA; -10 box AGACAAA; weak evidence; PMID 14529615
- ybiUp5; -35 box TTAACTT; -10 box TGTCACA; weak evidence; PMID 14529615
- ybjOp4; -35 box GCAACAT; -10 box GGTCGGA; weak evidence; PMID 14529615
- hcrp3; -35 box TGAACGA; -10 box GTTCTAT; weak evidence; PMID 14529615
- ybjEp3; -35 box GCAACTT; -10 box TTTCAGT; weak evidence; PMID 14529615
- aqpZp2; -35 box TGCACTA; -10 box TGACTAT; weak evidence; PMID 14529615
- cydCp5; -35 box TGAACCC; -10 box GCTCACA; weak evidence; PMID 14529615
- ycaDp1; -35 box TGAAATT; -10 box AAACAAT; weak evidence; PMID 14529615
- ycaLp1; -35 box TGAACAA; -10 box AATCTTT; weak evidence; PMID 14529615
- ycaLp8; -35 box GGCAATA; -10 box TATCAAA; weak evidence; PMID 14529615
- elfAp6; -35 box TGAAATC; -10 box TGTCACT; weak evidence; PMID 14529615
- elfDp1; -35 box GGAACAT; -10 box GATCAGA; weak evidence; PMID 14529615
- yccXp7; -35 box TACACTC; -10 box TGTCGAT; weak evidence; PMID 14529615
- etkp1; -35 box GGAACAG; -10 box TATCGTA; weak evidence; PMID 14529615
- gfcAp1; -35 box TGAACAG; -10 box AAACAGA; weak evidence; PMID 14529615
- cspHp13; -35 box GAAACTA; -10 box ACTCAAA; weak evidence; PMID 14529615
- cspHp14; -35 box TAAACTA; -10 box TTTCAAA; weak evidence; PMID 14529615
- cspHp15; -35 box TAAACTA; -10 box TGTCTTT; weak evidence; PMID 14529615
- torTp1; -35 box TGCACTT; -10 box AGTCGCA; weak evidence; PMID 14529615
- torTp2; -35 box TGCACTT; -10 box TCGCAAA; weak evidence; PMID 14529615
- rutGp2; -35 box GGAACAC; -10 box TGGCAGA; weak evidence; PMID 14529615
- insFp4; -35 box TGCACGT; -10 box TGGCAGA; weak evidence; PMID 14529615
- ycdUp1; -35 box TACACTT; -10 box GGACTGA; weak evidence; PMID 14529615
- ycdUp9; -35 box TGAACGT; -10 box GGTCGCT; weak evidence; PMID 14529615
- csgGp1; -35 box TGAACGT; -10 box GGACAAA; weak evidence; PMID 14529615
- ymdBp4; -35 box TGAACAT; -10 box TTTCTGA; weak evidence; PMID 14529615
- yceOp1; -35 box GGAAATA; -10 box AGACAAA; weak evidence; PMID 14529615
- yceOp7; -35 box TGCACCT; -10 box TGACGAA; weak evidence; PMID 14529615
- yceHp2; -35 box TGAAAAA; -10 box TATCTGT; weak evidence; PMID 14529615
- yceMp4; -35 box GGAACAA; -10 box GGTCCTT; weak evidence; PMID 14529615
- flgNp1; -35 box TGAACGT; -10 box TGGCGAT; weak evidence; PMID 14529615
- yceFp9; -35 box TTAACTT; -10 box AGTCAAA; weak evidence; PMID 14529615
- pabCp1; -35 box TGAACAT; -10 box TCTCTGA; weak evidence; PMID 14529615
- pabCp5; -35 box TGATCTT; -10 box TGTCATT; weak evidence; PMID 14529615
- ycfTp9; -35 box TGAACTG; -10 box AATCTGA; weak evidence; PMID 14529615
- ycfTp11; -35 box TGAACTG; -10 box GGGCTAA; weak evidence; PMID 14529615
- phoQp5 (first gene phoQ, sensor histidine kinase PhoQ); -35 box GAAACGT; -10 box TGGCAAA; weak evidence; PMID 14529615
- litp1; -35 box TGAAATG; -10 box TGACAGA; weak evidence; PMID 14529615
- ymfIp1; -35 box TGAAAAT; -10 box TGTCTTT; weak evidence; PMID 14529615
- ymfJp9; -35 box GGAAAAC; -10 box AATCAAA; weak evidence; PMID 14529615
- tfaEp1; -35 box TGAAATA; -10 box TGACATT; weak evidence; PMID 14529615
- tfaEp6; -35 box GAACCTT; -10 box AATCAGT; weak evidence; PMID 14529615
- mcrAp7; -35 box CAAACTT; -10 box GGGCACA; weak evidence; PMID 14529615
- mcrAp10; -35 box GGAACTC; -10 box TATCTAT; weak evidence; PMID 14529615
- ymgFp1; -35 box TAAACCT; -10 box GGTCAAA; weak evidence; PMID 14529615
- minEp3; -35 box CAAACTC; -10 box GATCAAT; weak evidence; PMID 14529615
- ldcAp9; -35 box TGAACAA; -10 box AATCAAA; weak evidence; PMID 14529615
- ymgEp6; -35 box CAAACTG; -10 box GGTCACA; weak evidence; PMID 14529615
- ycgYp1; -35 box GACACCT; -10 box AATCAAT; weak evidence; PMID 14529615
- ycgYp6; -35 box TGAAAAA; -10 box TATCCGA; weak evidence; PMID 14529615
- ychNp4; -35 box GAAAATC; -10 box GGTCAGA; weak evidence; PMID 14529615
- tdkp1; -35 box TAAACTC; -10 box TATCATT; weak evidence; PMID 14529615
- yghFp (first gene yghF, putative type II secretion system C-type protein YghF); -35 box AAAATT; -10 box GCTGA; strong evidence; PMID 11274153
- yciUp5; -35 box TAACCTT; -10 box TGGCTAA; weak evidence; PMID 14529615
- yciBp3; -35 box GGCACCC; -10 box TGGCAAA; weak evidence; PMID 14529615
- yciEp6; -35 box TGAAATA; -10 box AGTCATT; weak evidence; PMID 14529615
- yciNp9; -35 box GCAACTT; -10 box AATCCAA; weak evidence; PMID 14529615
- pgpBp5; -35 box TGAAATT; -10 box GTTCTGT; weak evidence; PMID 14529615
- yciTp1; -35 box CGAACGT; -10 box TATCCTT; weak evidence; PMID 14529615
- yciWp4; -35 box CGAACTC; -10 box GTTCTGT; weak evidence; PMID 14529615
- ycjDp4; -35 box TGAACTC; -10 box GGTCATT; weak evidence; PMID 14529615
- sapFp5; -35 box CGAAAAA; -10 box TGTCATT; weak evidence; PMID 14529615
- ycjMp4; -35 box TGAAAGA; -10 box GGTCAAA; weak evidence; PMID 14529615
- mppAp5; -35 box TGAACGT; -10 box GTTCGGA; weak evidence; PMID 14529615
- smrAp1; -35 box GGAAATT; -10 box GGACCGA; weak evidence; PMID 14529615
- dbpAp2; -35 box GGAAATA; -10 box TTGCAAA; weak evidence; PMID 14529615
- intRp4; -35 box CAAACGA; -10 box TATCCAA; weak evidence; PMID 14529615
- racCp4; -35 box TGAACTT; -10 box AAACTGA; weak evidence; PMID 14529615
- racCp6; -35 box TGAACTT; -10 box ATTCGAA; weak evidence; PMID 14529615
- pinRp1; -35 box TGCACAA; -10 box TTTCTGA; weak evidence; PMID 14529615
- ydbJp1; -35 box CGAAATT; -10 box AATCTTT; weak evidence; PMID 14529615
- azoRp1; -35 box TCAACAA; -10 box ATTCAAA; weak evidence; PMID 14529615
- azoRp6; -35 box CGAACAT; -10 box TATCTCT; weak evidence; PMID 14529615
- cybBp5; -35 box GGAACGT; -10 box GATCCTT; weak evidence; PMID 14529615
- cybBp7; -35 box GGAACGT; -10 box TTTCCAA; weak evidence; PMID 14529615
- ydcAp6; -35 box CAAAATA; -10 box GTTCAAA; weak evidence; PMID 14529615
- ydcAp7; -35 box TAAACCA; -10 box AATCGAA; weak evidence; PMID 14529615
- opgDp4; -35 box TAAACGT; -10 box AATCTGA; weak evidence; PMID 14529615
- ydcKp8; -35 box CAAACCT; -10 box AGGCAAA; weak evidence; PMID 14529615
- ydcLp7; -35 box TGAAATT; -10 box TGACTTA; weak evidence; PMID 14529615
- patDp3; -35 box CGACCTT; -10 box GAACGAA; weak evidence; PMID 14529615
- patDp4; -35 box CGAACGT; -10 box GCTCAAT; weak evidence; PMID 14529615
- ydcXp1; -35 box GAAACAT; -10 box TATCATT; weak evidence; PMID 14529615
- ydcZp1; -35 box GGCACTA; -10 box GATCTGA; weak evidence; PMID 14529615
- yncBp4; -35 box TAAAATA; -10 box TATCAAT; weak evidence; PMID 14529615
- pptAp7; -35 box GGCACAT; -10 box TGACGAA; weak evidence; PMID 14529615
- nhoAp2; -35 box CGAACGT; -10 box GATCGCA; weak evidence; PMID 14529615
- yddJp1; -35 box TGAAATA; -10 box TGACTTA; weak evidence; PMID 14529615
- yddJp8; -35 box GGAACTT; -10 box GAGCAAA; weak evidence; PMID 14529615
- yddJp9; -35 box GGAACTT; -10 box AAACAGA; weak evidence; PMID 14529615
- gadCp1; -35 box GAAACGA; -10 box TTTCCAA; weak evidence; PMID 14529615
- gadCp5; -35 box GAAAATA; -10 box GAACAAA; weak evidence; PMID 14529615
- gadCp6; -35 box CGAACCC; -10 box AGTCTGT; weak evidence; PMID 14529615
- yddBp6; -35 box GGAACCT; -10 box TGACATT; weak evidence; PMID 14529615
- ydeRp1; -35 box CAACCTT; -10 box AATCAGA; weak evidence; PMID 14529615
- yneEp5; -35 box TGAACCC; -10 box TTTCTTA; weak evidence; PMID 14529615
- yneFp7; -35 box CGAACAT; -10 box GGTCAGT; weak evidence; PMID 14529615
- sadp5; -35 box TGAACAT; -10 box GATCCAT; weak evidence; PMID 14529615
- ydeIp1; -35 box TAAAAAT; -10 box AGTCAAA; weak evidence; PMID 14529615
- ydfKp5; -35 box TGCCCTA; -10 box TATCCAA; weak evidence; PMID 14529615
- pinQp1; -35 box TGCACAA; -10 box TTTCTGA; weak evidence; PMID 14529615
- ynfOp1; -35 box TCAACTT; -10 box AGACAAT; weak evidence; PMID 14529615
- cspFp8; -35 box GGAACGT; -10 box TATCAGT; weak evidence; PMID 14529615
- remp1; -35 box TGAAGTT; -10 box AATCAAA; weak evidence; PMID 14529615
- ynfAp7; -35 box CGCCCTA; -10 box TGTCAAT; weak evidence; PMID 14529615
- ynfDp6; -35 box TGAAAGT; -10 box GGTCACA; weak evidence; PMID 14529615
- ydhFp1; -35 box TGAACCT; -10 box TCTCATA; weak evidence; PMID 14529615
- ydhBp2; -35 box TGAAACG; -10 box TTTCAAA; weak evidence; PMID 14529615
- ydhCp1; -35 box GAAACCA; -10 box TTTCACA; weak evidence; PMID 14529615
- mdtKp10; -35 box TAAACAT; -10 box AATCAGT; weak evidence; PMID 14529615
- ydhSp3; -35 box CGCCCTT; -10 box TCTCAAA; weak evidence; PMID 14529615
- ydhSp5; -35 box CAAACTT; -10 box ATTCGAA; weak evidence; PMID 14529615
- ydhSp6; -35 box TGAAATT; -10 box AATCTCA; weak evidence; PMID 14529615
- ydhTp1; -35 box GAAACCT; -10 box TGGCTAT; weak evidence; PMID 14529615
- fumDp6; -35 box TAAAATA; -10 box TGTCTGA; weak evidence; PMID 14529615
- ydiMp1; -35 box GGCAATT; -10 box TATCAAT; weak evidence; PMID 14529615
- ydiMp5; -35 box GGCAATT; -10 box GATCTAT; weak evidence; PMID 14529615
- ppsRp1; -35 box GAAACCA; -10 box TTTCATA; weak evidence; PMID 14529615
- nlpCp3; -35 box TGAATTT; -10 box GGTCACA; weak evidence; PMID 14529615
- yniDp6; -35 box TGCACAA; -10 box TAACAAA; weak evidence; PMID 14529615
- ydiYp6; -35 box TAAAAAT; -10 box ATTCAAA; weak evidence; PMID 14529615
- yniAp1; -35 box GAAAATA; -10 box AATCAGT; weak evidence; PMID 14529615
- yniAp7; -35 box GGAACTA; -10 box TATCAGT; weak evidence; PMID 14529615
- chbGp4; -35 box TAAACCT; -10 box ATTCCGA; weak evidence; PMID 14529615
- astEp3; -35 box TGAACGA; -10 box GCTCAAT; weak evidence; PMID 14529615
- ydjXp1; -35 box TAACCTT; -10 box TGTCAGT; weak evidence; PMID 14529615
- nudGp3; -35 box GGCACTC; -10 box TTTCTGA; weak evidence; PMID 14529615
- ynjIp1; -35 box CGAAAAA; -10 box AGTCGGA; weak evidence; PMID 14529615
- ydjEp5; -35 box CGCAATT; -10 box AATCCGA; weak evidence; PMID 14529615
- ydjFp1; -35 box GAAAACT; -10 box ATTCAAA; weak evidence; PMID 14529615
- yeaIp6; -35 box TAAACAA; -10 box AGGCTAA; weak evidence; PMID 14529615
- yeaMp1; -35 box TGAACAG; -10 box TTACAAA; weak evidence; PMID 14529615
- yeaNp4; -35 box TGCACCA; -10 box TGTCCTT; weak evidence; PMID 14529615
- yeaOp4; -35 box TAAAATA; -10 box GGTCTGT; weak evidence; PMID 14529615
- yeaQp1; -35 box CGAACAT; -10 box TATCACT; weak evidence; PMID 14529615
- yoaCp1 (first gene yoaC, DUF1889 domain-containing protein YoaC); -35 box TGAACAA; -10 box GGACTGA; weak evidence; PMID 14529615
- yoaHp1; -35 box TGCAAAT; -10 box TATCAAA; weak evidence; PMID 14529615
- kdgRp1; -35 box TGAACTT; -10 box TATCTTT; weak evidence; PMID 14529615
- kdgRp8; -35 box CGAAATT; -10 box GTTCTGA; weak evidence; PMID 14529615
- yebVp1; -35 box TCAACTA; -10 box GATCGGA; weak evidence; PMID 14529615

Sigmulon: sigma24 sigmulon
